Pla2g2c (MGI:MGI:106638)
GO-CAM causal activity model. Organism: Mus musculus.

Annotated activities:
- Pla2g2c has A2-type glycerophospholipase activity [sequence orthology: PMID 8083202]
- Pla2g2c acts causally upstream of or within phospholipid catabolic process [sequence orthology: PMID 8083202]
Other statements:
- Pla2g2c has no recorded location [no data found: GO_REF:0000015]